MNXR162894: Lipid body accumulation TAG(16:1(9Z)/16:1(9Z)/16:0); plastid to cytosol

Reaction: Triacylglycerol (16:1(9Z)/16:1(9Z)/16:0) [side 1] = Triacylglycerol (16:1(9Z)/16:1(9Z)/16:0) [side 2]
Mass and charge balanced. Transport between compartments.
Compounds:
- Triacylglycerol (16:1(9Z)/16:1(9Z)/16:0) (MNXM1094194; biggM:tag1619Z1619Z160)

The same reaction in each source database:
- BiGG TAG_HDE_HDE_PALMt_h (Lipid body accumulation TAG(16:1(9Z)/16:1(9Z)/16:0); plastid to cytosol): Triacylglycerol (16:1(9Z)/16:1(9Z)/16:0) [cytosol] = Triacylglycerol (16:1(9Z)/16:1(9Z)/16:0) [chloroplast]
